Relations of Homo sapiens RPP25L in Comparative Toxicogenomics Database, through Pathway Commons
Pathway Commons computed the links between genes from records about chemicals. Many just mean that two genes share a chemical or a treatment in the cited papers.

RPP25L has its expression controlled by INS [PMID 28628672].
RPP25L is affected by (+)-catechin [PMID 24763279]; 17beta-estradiol [PMID 23019147]; 3-isobutyl-1-methyl-7H-xanthine [PMID 28628672]; 5-aza-2'-deoxycytidine [PMID 23300844]; Aflatoxin B2 alpha [PMID 30157460]; Lactic Acid [PMID 30851411]; acrylamide [PMID 32763439]; aflatoxin B1 [PMID 22100608, 30157460]; benzo[a]pyrene [PMID 30157460]; benzo[e]pyrene [PMID 30157460]; bisphenol F [PMID 28628672]; cisplatin [PMID 23300844]; cobalt dichloride [PMID 19320972]; copper(II) sulfate [PMID 19549813]; cyclosporin A [PMID 20106945]; dexamethasone [PMID 28628672]; disodium selenite [PMID 18175754]; doxorubicin [PMID 29803840]; indometacin [PMID 28628672]; isobutanol [PMID 29432896]; menadione [PMID 20044591]; methapyrilene [PMID 30157460]; ribonucleotide; valproic acid [PMID 25979313].